Organism: Homo sapiens

Complexes listed under this subunit:
1. [this subunit] x16 [PDB; PDB:6u2l, PDB:6u2j, PDB:6u23, PDB:6u2w]

Subunit: MPEG1